MAP1B (microtubule-associated protein 1B)
Signalling relations curated in SPIKE. Organism: Homo sapiens.

- Upstream: ATM regulates (effect not stated) MAP1B by phosphorylation. Shelly [Matsuoka 2007, PMID 17525332]
- Upstream: ATR regulates (effect not stated) MAP1B by phosphorylation. Stokes et al (Comb Lab) [Stokes 2007, PMID 18077418]
- Downstream: MAP1B activates (+) DAPK1 by physical interaction [Harrison 2008, PMID 18195017]
- Interacts with: AMBRA1 (IP) [PMID 20562859]; TP53 [PMID 18656471]; MAP1LC3A (CHIP) [PMID 20562859]; MAP1LC3B (IP) [PMID 7908909, 16938900]; ANP32A (IP) [PMID 16713569]; Microtubules [PMID 7480164]; GAN (Y2H) [PMID 17145710]; ATG12 (IP) [PMID 20562859]; ATG10 (IP) [PMID 20562859]